New and emerging HDAC inhibitors for cancer treatment
New and emerging HDAC inhibitors for cancer treatment. Alison C. West, et al. J Clin Invest. 2014 Jan 2;124(1):30-39. PMC3871231, Figure 2

The specificity of HDACis for HDAC isoforms has been recently reclassified using sophisticated chemoproteomics and chemical phylogenetic approaches, revealing that HDACis have surprising affinity for both HDACs and individual HDAC-dependent multiprotein complexes (, ). This new specificity is shown for class I HDAC1, -2, -3, and -8 as well as class IIb HDAC6 and -10; specificity is calculated from average KDapp values generated by Bantscheff et al. and Bradner et al. (, ). Illustration based on data from Deubzer et al. (), Bolden et al. (), Bantscheff et al. (), and Bradner et al. (). BHC80, BRAF35-HDAC complex protein; CHD4, chromodomain helicase DNA binding protein 4; CoREST, REST corepressor 1; LSD1, lysine-specific demethylase 1; MTA, metastasis-associated protein; MBD, methyl-CpG binding domain protein; NuRD, nucleosome remodeling and deacetylase; RbAp46, retinoblastoma-binding protein p46; Sap30, Sin3A-associated protein, 30 kDa; SDS, serine dehydratase; TBL1X, transducin β-like 1X-linked; TBL1XR1, transducin β-like 1 X-linked receptor 1; GPS2, G protein pathway suppressor 2.

Possible Homo sapiens genes, matched automatically to the figure's text: SDS, SAP18, GPS2, SAP30, TBL1XR1, TBL1X, HDAC1, HDAC2, HDAC3, HDAC8, HDAC6, HDAC10
